Category: growth factor
Organism: Homo sapiens
Source: Baccin2019, functional category of intercellular communication
Parent category: ligand

Members (39):
- , ARTN, BDNF, BTC, CCN2, EREG, FGF1, FGF17, FGF18, FGF19, FGF23, FGF4, FGF5, FGF6, FGF7, FGF9, GDNF, HBEGF, HGF, IGF1, IGF2, LEP, MDK, MIA, NGF, NRG3, NRG4, NRTN, NTF3, NTF4, PDGFA, PDGFC, PDGFD, PGF, PROK1, PTN, TGFA, VEGFB, VEGFC